Pathway of apoptosis
Cell Survival and Apoptosis Signaling as Therapeutic Target for Cancer: Marine Bioactive Compounds. Senthilkumar Kalimuthu, et al. Int J Mol Sci. 2013 Feb;14(2):2334-2354. PMC3587990, Figure 3

Pathway of apoptosis. Extrinsic cell death pathway is mediated by a TNF receptor superfamily, called the death receptors. Receptor-mediated cell death is initiated by the recruitment of adapter proteins, like FADD (Fas associated death domain), via the DD (death domain), which then bind to the death effector domain-containing caspase-8 or -10. Formation of this DISC (death inducing signaling complex) results in the activation of caspase-8/10, which then directly cleaves and activates the executioner caspase-3. Mitochondrial or intrinsic pathway, proapoptotic Bcl-2 family members, Bax and Bak, translocate to the mitochondria. The BH3-only protein Bid activates Bax and Bak oligomerisation form an oligomeric pore in the outer mitochondrial membrane. This results in the release of cytochrome c and other pro-apoptotic factors from the mitochondria to the cytosol. Cytochrome c triggers the assembly of the apoptosome (Apaf-1, caspase-9 and also the nucleotide adenosine tri phosphate (ATP) as a third component, binds and forms apoptosome). Subsequently, apoptosome activates caspase-3 and cell death. IAP (inhibitor of apoptosis protein) binds directly to caspases and inhibits their enzymatic activity. The inhibitory function of IAPs is controlled by the SMAC (Second mitochondria-derived activator of caspases).

Possible Homo sapiens genes, matched automatically to the figure's text: BAX, BAD, BCL2, BID, XIAP
